A KEGG ortholog group

Pathways:
DNA replication (map03030)
Mismatch repair (map03430)
Homologous recombination (map03440)

Functional classification:
KEGG Orthology (KO) > Brite Hierarchies > Protein families: genetic information processing > DNA replication proteins
KEGG Orthology (KO) > Brite Hierarchies > Protein families: genetic information processing > DNA repair and recombination proteins
Enzymes > 2. Transferases > 2.7  Transferring phosphorus-containing groups > 2.7.7  Nucleotidyltransferases > 2.7.7.7  DNA-directed DNA polymerase
DNA replication proteins > Prokaryotic type > DNA Replication Elongation Factors > Elongation factors (bacterial) > DNA polymerase III holoenzyme
DNA repair and recombination proteins > Prokaryotic type > SSBR (single strand breaks repair) > MMR (mismatch excision repair) > DNA polymerase III holoenzyme

This ortholog is DNA polymerase III subunit delta'.
KEGG ortholog K02341
Symbol: holB
EC: 2.7.7.7

Genes in model organisms:
Escherichia coli K-12 MG1655: holB
Bacillus subtilis subsp. subtilis 168: holB
Mycobacterium tuberculosis H37Rv: Rv3644c
Pseudomonas aeruginosa PAO1: holB
Synechocystis sp. PCC 6803: dnaX_and_dnaZ

Cross-references:
COG: COG0470
GO: 0003887

References:
Magdalena Coman M et al. Dual functions, clamp opening and primer-template recognition, define a key clamp loader subunit. J Mol Biol 342:1457-69 (2004) doi:10.1016/j.jmb.2004.07.097
